Compound: 5-Oxoavermectin ''2a'' aglycone
KEGG compound C11970

[Properties]
Formula: C34H48O9
Exact mass: 600.3298
Mol weight: 600.74

[Reactions]
6,8a-Seco-6,8a-deoxy-5-oxoavermectin ''2a'' aglycone + NADPH + Oxygen <=> 5-Oxoavermectin ''2a'' aglycone + NADP+ + H2O (R06465, EC 1.14.-.-)
5-Oxoavermectin ''2a'' aglycone + NADPH + H+ <=> Avermectin B2a aglycone + NADP+ (R06472)

[Pathways]
Biosynthesis of 12-, 14- and 16-membered macrolides (map00522)

[Classification]
Lipids > PK  Polyketides > PK04 Macrolides and lactone polyketides

[Cross-references]
PubChem: 14131
NIKKAJI: J2.778.609J
